sodium arsenite (part 46 of 66)
Homo sapiens, Comparative Toxicogenomics Database, MeSH C017947

- [[sodium arsenite results in increased abundance of Arsenic] co-treated with [manganese chloride results in increased abundance of Manganese]] results in increased expression of TMEM200A mRNA (PMID 39836092)
- [sodium arsenite results in increased abundance of Arsenic] which results in increased expression of TMEM200A mRNA (PMID 39836092)
- [[sodium arsenite results in increased abundance of Arsenic] co-treated with [manganese chloride results in increased abundance of Manganese]] results in increased expression of TMEM201 mRNA (PMID 39836092)
- [sodium arsenite results in increased abundance of Arsenic] which results in increased expression of TMEM201 mRNA (PMID 39836092)
- [[sodium arsenite results in increased abundance of Arsenic] co-treated with [manganese chloride results in increased abundance of Manganese]] results in increased expression of TMEM205 mRNA (PMID 39836092)
- [sodium arsenite results in increased abundance of Arsenic] which results in increased expression of TMEM205 mRNA (PMID 39836092)
- [[sodium arsenite results in increased abundance of Arsenic] co-treated with [manganese chloride results in increased abundance of Manganese]] results in decreased expression of TMEM214 mRNA (PMID 39836092)
- [sodium arsenite results in increased abundance of Arsenic] which results in decreased expression of TMEM214 mRNA (PMID 39836092)
- [sodium arsenite results in increased abundance of Arsenic] which results in decreased expression of TMEM230 mRNA (PMID 39836092)
- [[sodium arsenite results in increased abundance of Arsenic] co-treated with [manganese chloride results in increased abundance of Manganese]] results in decreased expression of TMEM234 mRNA (PMID 39836092)
- [sodium arsenite results in increased abundance of Arsenic] which results in decreased expression of TMEM245 mRNA (PMID 39836092)
- [sodium arsenite results in increased abundance of Arsenic] which results in increased expression of TMEM248 mRNA (PMID 39836092)
- [[sodium arsenite results in increased abundance of Arsenic] co-treated with [manganese chloride results in increased abundance of Manganese]] results in decreased expression of TMEM25 mRNA (PMID 39836092)
- [[sodium arsenite results in increased abundance of Arsenic] co-treated with [manganese chloride results in increased abundance of Manganese]] results in increased expression of TMEM33 mRNA (PMID 39836092)
- [sodium arsenite results in increased abundance of Arsenic] which results in increased expression of TMEM33 mRNA (PMID 39836092)
- [[sodium arsenite results in increased abundance of Arsenic] co-treated with [manganese chloride results in increased abundance of Manganese]] results in decreased expression of TMEM37 mRNA (PMID 39836092)
- [sodium arsenite results in increased abundance of Arsenic] which results in decreased expression of TMEM37 mRNA (PMID 39836092)
- [[sodium arsenite results in increased abundance of Arsenic] co-treated with [manganese chloride results in increased abundance of Manganese]] results in increased expression of TMEM38B mRNA (PMID 39836092)
- [sodium arsenite results in increased abundance of Arsenic] which results in increased expression of TMEM38B mRNA (PMID 39836092)
- [sodium arsenite results in increased abundance of Arsenic] which results in increased expression of TMEM39B mRNA (PMID 39836092)
- [[sodium arsenite results in increased abundance of Arsenic] co-treated with [manganese chloride results in increased abundance of Manganese]] results in increased expression of TMEM41A mRNA (PMID 39836092)
- [sodium arsenite results in increased abundance of Arsenic] which results in increased expression of TMEM41A mRNA (PMID 39836092)
- [[sodium arsenite results in increased abundance of Arsenic] co-treated with [manganese chloride results in increased abundance of Manganese]] results in increased expression of TMEM41B mRNA (PMID 39836092)
- [[sodium arsenite results in increased abundance of Arsenic] co-treated with [manganese chloride results in increased abundance of Manganese]] results in decreased expression of TMEM50B mRNA (PMID 39836092)
- [sodium arsenite results in increased abundance of Arsenic] which results in decreased expression of TMEM50B mRNA (PMID 39836092)
- [sodium arsenite results in increased abundance of Arsenic] which results in decreased expression of TMEM51 mRNA (PMID 39836092)
- [sodium arsenite results in increased abundance of Arsenic] which results in increased expression of TMEM62 mRNA (PMID 39836092)
- [[sodium arsenite results in increased abundance of Arsenic] co-treated with [manganese chloride results in increased abundance of Manganese]] results in decreased expression of TMEM63A mRNA (PMID 39836092)
- [[sodium arsenite results in increased abundance of Arsenic] co-treated with [manganese chloride results in increased abundance of Manganese]] results in increased expression of TMEM68 mRNA (PMID 39836092)
- [[sodium arsenite results in increased abundance of Arsenic] co-treated with [manganese chloride results in increased abundance of Manganese]] results in increased expression of TMEM79 mRNA (PMID 39836092)
- [sodium arsenite results in increased abundance of Arsenic] which results in increased expression of TMEM79 mRNA (PMID 39836092)
- [sodium arsenite results in increased abundance of Arsenic] which results in decreased expression of TMEM80 mRNA (PMID 39836092)
- [[sodium arsenite results in increased abundance of Arsenic] co-treated with [manganese chloride results in increased abundance of Manganese]] results in increased expression of TMEM9 mRNA (PMID 39836092)
- [sodium arsenite results in increased abundance of Arsenic] which results in increased expression of TMEM9 mRNA (PMID 39836092)
- [sodium arsenite results in increased abundance of Arsenic] which results in increased expression of TMTC3 mRNA (PMID 39836092)
- [sodium arsenite results in increased abundance of Arsenic] which results in decreased expression of TMTC4 mRNA (PMID 39836092)
- [sodium arsenite results in increased abundance of Arsenic] which results in decreased expression of TMX4 mRNA (PMID 39836092)
- 2,2'-Dipyridyl inhibits the reaction [sodium arsenite results in increased expression of TNF mRNA] (PMID 24570342)
- Acetylcysteine inhibits the reaction [sodium arsenite results in increased expression of TNF mRNA] (PMID 24570342)
- Acetylcysteine inhibits the reaction [sodium arsenite results in increased expression of TNF protein] (PMID 24961358)
- Ethanol promotes the reaction [sodium arsenite results in increased secretion of TNF protein] (PMID 26220687)
- ferrostatin-1 inhibits the reaction [sodium arsenite results in increased expression of TNF protein] (PMID 32593899)
- Rosiglitazone inhibits the reaction [sodium arsenite results in increased expression of TNF protein] (PMID 32593899)
- [sodium arsenite co-treated with TNF protein] results in increased chemical synthesis of Reactive Oxygen Species (PMID 9176145)
- [sodium arsenite results in increased abundance of Arsenic] which results in increased expression of TNF mRNA (PMID 36669534)
- tetramethylpyrazine inhibits the reaction [sodium arsenite results in increased expression of TNF protein] (PMID 24961358)
- TNF protein results in increased susceptibility to sodium arsenite (PMID 15028728)
- [[sodium arsenite results in increased abundance of Arsenic] co-treated with [manganese chloride results in increased abundance of Manganese]] results in increased expression of TNFAIP3 mRNA (PMID 39836092)
- [sodium arsenite results in increased abundance of Arsenic] which results in increased expression of TNFAIP3 mRNA (PMID 39836092)
- [[sodium arsenite results in increased abundance of Arsenic] co-treated with [manganese chloride results in increased abundance of Manganese]] results in increased expression of TNFAIP8L1 mRNA (PMID 39836092)
- [sodium arsenite results in increased abundance of Arsenic] which results in increased expression of TNFAIP8L1 mRNA (PMID 39836092)
- 7-methyl-5-(1-((3-(trifluoromethyl)phenyl)acetyl)-2,3-dihydro-1H-indol-5-yl)-7H-pyrrolo(2,3-d)pyrimidin-4-amine inhibits the reaction [sodium arsenite results in increased expression of TNFRSF10B protein] (PMID 32506763)
- Acetylcysteine inhibits the reaction [sodium arsenite results in increased expression of TNFRSF10B protein] (PMID 32506763)
- Dactinomycin inhibits the reaction [sodium arsenite results in increased expression of TNFRSF10B mRNA] (PMID 32506763)
- N-(2-cyclohexyloxy-4-nitrophenyl)methanesulfonamide promotes the reaction [sodium arsenite results in increased expression of and results in increased localization of TNFRSF10B protein] (PMID 18222423)
- [N-(2-cyclohexyloxy-4-nitrophenyl)methanesulfonamide promotes the reaction [sodium arsenite results in increased expression of and results in increased localization of TNFRSF10B protein]] results in increased susceptibility to [TNFSF10 protein co-treated with Cycloheximide] (PMID 18222423)
- [N-(2-cyclohexyloxy-4-nitrophenyl)methanesulfonamide promotes the reaction [sodium arsenite results in increased expression of and results in increased localization of TNFRSF10B protein]] results in increased susceptibility to [TNFSF10 protein co-treated with Resveratrol] (PMID 18222423)
- [[sodium arsenite results in increased abundance of Arsenic] co-treated with [manganese chloride results in increased abundance of Manganese]] results in increased expression of TNFRSF10B mRNA (PMID 39836092)
- [sodium arsenite results in increased abundance of Arsenic] which results in increased expression of TNFRSF10B mRNA (PMID 33921748, 39836092)
- [sodium arsenite results in increased abundance of Arsenic] which results in increased expression of TNFRSF10B protein (PMID 33921748)
- sodium arsenite results in increased expression of and affects the localization of TNFRSF10B protein (PMID 32506763)
- sodium arsenite results in increased expression of and results in increased localization of TNFRSF10B protein (PMID 18222423)
- [sodium arsenite results in increased abundance of Arsenic] which results in increased expression of TNFRSF10C mRNA (PMID 39836092)
- [[sodium arsenite results in increased abundance of Arsenic] co-treated with [manganese chloride results in increased abundance of Manganese]] results in increased expression of TNFRSF10D mRNA (PMID 39836092)
- [sodium arsenite results in increased abundance of Arsenic] which results in increased expression of TNFRSF10D mRNA (PMID 39836092)
- [[sodium arsenite results in increased abundance of Arsenic] co-treated with [manganese chloride results in increased abundance of Manganese]] results in increased expression of TNFRSF18 mRNA (PMID 39836092)
- [sodium arsenite results in increased abundance of Arsenic] which results in increased expression of TNFRSF18 mRNA (PMID 39836092)
- [[sodium arsenite results in increased abundance of Arsenic] co-treated with [manganese chloride results in increased abundance of Manganese]] results in decreased expression of TNFRSF19 mRNA (PMID 39836092)
- [sodium arsenite results in increased abundance of Arsenic] which results in decreased expression of TNFRSF19 mRNA (PMID 39836092)
- [sodium arsenite co-treated with Cadmium Chloride co-treated with chromic oxide co-treated with chromous chloride co-treated with lead acetate] results in decreased expression of TNFRSF1B mRNA (PMID 12634122)
- TNFRSF21 protein affects the susceptibility to sodium arsenite (PMID 24113175)
- [[sodium arsenite results in increased abundance of Arsenic] co-treated with [manganese chloride results in increased abundance of Manganese]] results in increased expression of TNFRSF9 mRNA (PMID 39836092)
- [sodium arsenite results in increased abundance of Arsenic] which results in increased expression of TNFRSF9 mRNA (PMID 39836092)
- pyrazolanthrone inhibits the reaction [sodium arsenite results in increased expression of TNFSF10 mRNA] (PMID 17545621)
- [sodium arsenite co-treated with Cadmium Chloride co-treated with chromic oxide co-treated with chromous chloride co-treated with lead acetate] results in decreased expression of TNFSF10 mRNA (PMID 12634122)
- [[sodium arsenite results in increased abundance of Arsenic] co-treated with [manganese chloride results in increased abundance of Manganese]] results in increased expression of TNIP1 mRNA (PMID 39836092)
- [sodium arsenite results in increased abundance of Arsenic] which results in decreased expression of TNNT1 mRNA (PMID 39836092)
- [sodium arsenite results in increased abundance of Arsenic] which results in increased expression of TNPO1 mRNA (PMID 39836092)
- [[sodium arsenite results in increased abundance of Arsenic] co-treated with [manganese chloride results in increased abundance of Manganese]] results in decreased expression of TNS3 mRNA (PMID 39836092)
- [sodium arsenite results in increased abundance of Arsenic] which results in decreased expression of TNS3 mRNA (PMID 39836092)
- [sodium arsenite results in increased abundance of Arsenic] which results in decreased expression of TOGARAM1 mRNA (PMID 39836092)
- [[sodium arsenite results in increased abundance of Arsenic] co-treated with [manganese chloride results in increased abundance of Manganese]] results in increased expression of TOLLIP mRNA (PMID 39836092)
- [sodium arsenite results in increased abundance of Arsenic] which results in increased expression of TOLLIP mRNA (PMID 39836092)
- [[sodium arsenite results in increased abundance of Arsenic] co-treated with [manganese chloride results in increased abundance of Manganese]] results in increased expression of TOM1L1 mRNA (PMID 39836092)
- [sodium arsenite results in increased abundance of Arsenic] which results in increased expression of TOM1L1 mRNA (PMID 39836092)
- [[sodium arsenite results in increased abundance of Arsenic] co-treated with [manganese chloride results in increased abundance of Manganese]] results in increased expression of TOMM20 mRNA (PMID 39836092)
- [sodium arsenite results in increased abundance of Arsenic] which results in increased expression of TOMM20 mRNA (PMID 39836092)
- [[sodium arsenite results in increased abundance of Arsenic] co-treated with [manganese chloride results in increased abundance of Manganese]] results in increased expression of TOMM22 mRNA (PMID 39836092)
- [[sodium arsenite results in increased abundance of Arsenic] co-treated with [manganese chloride results in increased abundance of Manganese]] results in increased expression of TOMM40 mRNA (PMID 39836092)
- [sodium arsenite results in increased abundance of Arsenic] which results in increased expression of TOMM40 mRNA (PMID 39836092)
- [sodium arsenite co-treated with Tretinoin] results in increased expression of TOMM5 protein (PMID 39571964)
- [[sodium arsenite results in increased abundance of Arsenic] co-treated with [manganese chloride results in increased abundance of Manganese]] results in increased expression of TOMM5 mRNA (PMID 39836092)
- [sodium arsenite results in increased abundance of Arsenic] which results in increased expression of TOMM5 mRNA (PMID 39836092)
- sodium arsenite results in increased expression of and results in decreased methylation of TOMM7 mRNA (PMID 39490100)
- [[sodium arsenite results in increased abundance of Arsenic] co-treated with [manganese chloride results in increased abundance of Manganese]] results in increased expression of TOMM70 mRNA (PMID 39836092)
- [sodium arsenite results in increased abundance of Arsenic] which results in increased expression of TOP1 mRNA (PMID 39836092)
- [[sodium arsenite results in increased abundance of Arsenic] co-treated with [manganese chloride results in increased abundance of Manganese]] results in increased expression of TOPORS mRNA (PMID 39836092)
- [[sodium arsenite results in increased abundance of Arsenic] co-treated with [manganese chloride results in increased abundance of Manganese]] results in increased expression of TOR1A mRNA (PMID 39836092)
- [[sodium arsenite results in increased abundance of Arsenic] co-treated with [manganese chloride results in increased abundance of Manganese]] results in increased expression of TOR1B mRNA (PMID 39836092)
- [sodium arsenite results in increased abundance of Arsenic] which results in increased expression of TOR1B mRNA (PMID 39836092)
- [[sodium arsenite results in increased abundance of Arsenic] co-treated with [manganese chloride results in increased abundance of Manganese]] results in increased expression of TOR4A mRNA (PMID 39836092)
- [sodium arsenite results in increased abundance of Arsenic] which results in increased expression of TOR4A mRNA (PMID 39836092)
- [[sodium arsenite results in increased abundance of Arsenic] co-treated with [manganese chloride results in increased abundance of Manganese]] results in increased expression of TOX mRNA (PMID 39836092)
- [sodium arsenite results in increased abundance of Arsenic] which results in increased expression of TOX mRNA (PMID 39836092)
- [sodium arsenite results in increased abundance of Arsenic] which results in increased expression of TOX4 mRNA (PMID 39836092)
- 3-(4-methylphenylsulfonyl)-2-propenenitrile inhibits the reaction [sodium arsenite results in decreased phosphorylation of TP53 protein] (PMID 22706169)
- 3-(4-methylphenylsulfonyl)-2-propenenitrile promotes the reaction [sodium arsenite affects the localization of TP53 protein] (PMID 20375080)
- 3-(4-methylphenylsulfonyl)-2-propenenitrile promotes the reaction [sodium arsenite results in increased phosphorylation of TP53 protein] (PMID 20375080)
- 4-(N-methyl-N-nitrosamino)-1-(3-pyridyl)-1-butanone inhibits the reaction [sodium arsenite affects the localization of TP53 protein] (PMID 19931552)
- 4-(N-methyl-N-nitrosamino)-1-(3-pyridyl)-1-butanone inhibits the reaction [sodium arsenite results in increased activity of TP53 protein] (PMID 19931552)
- benzyloxycarbonylleucyl-leucyl-leucine aldehyde inhibits the reaction [sodium arsenite results in increased degradation of TP53 protein mutant form] (PMID 21454520)
- caffeic acid phenethyl ester inhibits the reaction [sodium arsenite results in decreased expression of TP53 protein] (PMID 22692362)
- Cyclosporine inhibits the reaction [sodium arsenite results in increased expression of TP53 mRNA] (PMID 28703385)
- leptomycin B inhibits the reaction [sodium arsenite affects the localization of TP53 protein] (PMID 19010883)
- leptomycin B inhibits the reaction [sodium arsenite results in increased degradation of TP53 protein mutant form] (PMID 21454520)
- Lithium inhibits the reaction [sodium arsenite results in increased expression of and affects the localization of TP53 protein] (PMID 17849503)
- pyrazolanthrone inhibits the reaction [sodium arsenite results in increased phosphorylation of TP53 protein] (PMID 22706169)
- Rotenone inhibits the reaction [sodium arsenite results in increased expression of TP53 mRNA] (PMID 28703385)
- RTKI cpd inhibits the reaction [sodium arsenite results in increased expression of TP53 protein] (PMID 15734884)
- SB 203580 inhibits the reaction [[sodium arsenite co-treated with Vitamin K 3] results in increased phosphorylation of TP53 protein] (PMID 19082730)
- SB 203580 inhibits the reaction [sodium arsenite results in increased expression of TP53 protein] (PMID 15734884)
- SB 216763 inhibits the reaction [sodium arsenite results in increased expression of and affects the localization of TP53 protein] (PMID 17849503)
- [sodium arsenite co-treated with leptomycin B] results in increased phosphorylation of TP53 protein (PMID 19010883)
- [sodium arsenite co-treated with monomethylarsonic acid co-treated with Cacodylic Acid] affects the expression of TP53 mRNA (PMID 23192986)
- [sodium arsenite co-treated with Vitamin K 3] results in increased phosphorylation of TP53 protein (PMID 19082730)
- sodium arsenite inhibits the reaction [Cisplatin results in increased expression of TP53 protein] (PMID 21696631)
- sodium arsenite inhibits the reaction [Zinc binds to TP53 protein] (PMID 36087615)
- sodium arsenite results in decreased expression of and affects the localization of TP53 protein (PMID 28785074)
- sodium arsenite results in decreased expression of and results in increased degradation of TP53 protein mutant form (PMID 21454520)
- [sodium arsenite results in increased abundance of Arsenic] which results in increased expression of TP53 mRNA (PMID 39836092)
- sodium arsenite results in increased expression of and affects the localization of TP53 protein (PMID 17849503)
- sodium arsenite results in increased expression of and results in increased phosphorylation of and results in decreased acetylation of TP53 protein (PMID 29319823)
- sodium arsenite results in increased expression of and results in increased stability of TP53 mRNA (PMID 37350228)
- sodium arsenite results in increased phosphorylation of and results in increased acetylation of TP53 protein (PMID 34798143)
- Sodium Selenite inhibits the reaction [sodium arsenite results in increased expression of TP53 protein] (PMID 20390378)
- TP53 protein affects the reaction [sodium arsenite results in increased expression of UBE2C mRNA] (PMID 16966095)
- TP53 protein affects the reaction [sodium arsenite results in increased expression of UBE2K mRNA] (PMID 16966095)
- TP53 protein affects the reaction [sodium arsenite results in increased expression of UBE2N mRNA] (PMID 16966095)
- TP53 protein affects the reaction [sodium arsenite results in increased susceptibility to Cisplatin] (PMID 22331493)
- TP53 protein affects the susceptibility to sodium arsenite (PMID 16338954, 20000476, 22331493)
- TP53 protein mutant form affects the susceptibility to sodium arsenite (PMID 17567589)
- TP53 protein mutant form results in decreased susceptibility to sodium arsenite (PMID 21454520)
- TP53 protein results in decreased susceptibility to sodium arsenite (PMID 16614167)
- tyrphostin AG825 inhibits the reaction [sodium arsenite results in increased expression of TP53 protein] (PMID 15734884)
- U 0126 inhibits the reaction [sodium arsenite results in decreased phosphorylation of TP53 protein] (PMID 22706169)
- sodium arsenite promotes the reaction [TP53BP1 protein binds to Ribonucleotides] (PMID 30528433)
- [sodium arsenite results in increased abundance of Arsenic] which results in decreased expression of TP53BP1 mRNA (PMID 39836092)
- [sodium arsenite results in increased abundance of arsenite] which results in decreased expression of TP63 mRNA (PMID 32076005)
- [[sodium arsenite results in increased abundance of Arsenic] co-treated with [manganese chloride results in increased abundance of Manganese]] results in decreased expression of TPCN2 mRNA (PMID 39836092)
- [[sodium arsenite results in increased abundance of Arsenic] co-treated with [manganese chloride results in increased abundance of Manganese]] results in increased expression of TPD52 mRNA (PMID 39836092)
- [sodium arsenite results in increased abundance of Arsenic] which results in increased expression of TPD52 mRNA (PMID 39836092)
- [sodium arsenite co-treated with Tretinoin] results in increased expression of TPM1 protein (PMID 39571964)
- [sodium arsenite co-treated with Tretinoin] results in increased expression of TPM4 protein (PMID 39571964)
- [[sodium arsenite results in increased abundance of Arsenic] co-treated with [manganese chloride results in increased abundance of Manganese]] results in increased expression of TPMT mRNA (PMID 39836092)
- [[sodium arsenite results in increased abundance of Arsenic] co-treated with [manganese chloride results in increased abundance of Manganese]] results in increased expression of TPP2 mRNA (PMID 39836092)
- [[sodium arsenite results in increased abundance of Arsenic] co-treated with [manganese chloride results in increased abundance of Manganese]] results in increased expression of TPRKB mRNA (PMID 39836092)
- [[sodium arsenite results in increased abundance of Arsenic] co-treated with [manganese chloride results in increased abundance of Manganese]] results in decreased expression of TRABD2A mRNA (PMID 39836092)
- [sodium arsenite results in increased abundance of Arsenic] which results in decreased expression of TRABD2A mRNA (PMID 39836092)
- [sodium arsenite results in increased abundance of Arsenic] which results in increased expression of TRAF3 mRNA (PMID 39836092)
- [sodium arsenite results in increased abundance of Arsenic] which results in increased expression of TRAF3IP1 mRNA (PMID 39836092)
- [sodium arsenite results in increased abundance of Arsenic] which results in decreased expression of TRAF3IP2 mRNA (PMID 39836092)
- [[sodium arsenite results in increased abundance of Arsenic] co-treated with [manganese chloride results in increased abundance of Manganese]] results in increased expression of TRAFD1 mRNA (PMID 39836092)
- [sodium arsenite results in increased abundance of Arsenic] which results in decreased expression of TRAM2 mRNA (PMID 39836092)
- [sodium arsenite results in increased abundance of Arsenic] which results in decreased expression of TRAPPC1 mRNA (PMID 39836092)
- [[sodium arsenite results in increased abundance of Arsenic] co-treated with [manganese chloride results in increased abundance of Manganese]] results in decreased expression of TRAPPC11 mRNA (PMID 39836092)
- [sodium arsenite results in increased abundance of Arsenic] which results in decreased expression of TRAPPC11 mRNA (PMID 39836092)
- [[sodium arsenite results in increased abundance of Arsenic] co-treated with [manganese chloride results in increased abundance of Manganese]] results in decreased expression of TRERF1 mRNA (PMID 39836092)
- [sodium arsenite results in increased abundance of Arsenic] which results in increased expression of TRIB1 mRNA (PMID 39836092)
- [[sodium arsenite results in increased abundance of Arsenic] co-treated with [manganese chloride results in increased abundance of Manganese]] results in increased expression of TRIB3 mRNA (PMID 39836092)
- [sodium arsenite results in increased abundance of Arsenic] which results in increased expression of TRIB3 mRNA (PMID 39836092)
- [[sodium arsenite results in increased abundance of Arsenic] co-treated with [manganese chloride results in increased abundance of Manganese]] results in increased expression of TRIM14 mRNA (PMID 39836092)
- [sodium arsenite results in increased abundance of Arsenic] which results in increased expression of TRIM14 mRNA (PMID 39836092)
- [[sodium arsenite results in increased abundance of Arsenic] co-treated with [manganese chloride results in increased abundance of Manganese]] results in increased expression of TRIM16 mRNA (PMID 39836092)
- [sodium arsenite results in increased abundance of Arsenic] which results in increased expression of TRIM16 mRNA (PMID 39836092)
- sodium arsenite results in increased expression of and affects the splicing of TRIM16 mRNA (PMID 25879800)
- [[sodium arsenite results in increased abundance of Arsenic] co-treated with [manganese chloride results in increased abundance of Manganese]] results in increased expression of TRIM16L mRNA (PMID 39836092)
- [sodium arsenite results in increased abundance of Arsenic] which results in increased expression of TRIM16L mRNA (PMID 39836092)
- TRIM16L protein promotes the reaction [sodium arsenite results in increased expression of TUBB3 mRNA] (PMID 37939567)
- [sodium arsenite co-treated with lead acetate] results in decreased expression of TRIM25 protein (PMID 38072110)
- [sodium arsenite co-treated with Tretinoin] results in decreased expression of TRIM25 protein (PMID 39571964)
- sodium arsenite results in decreased expression of and results in increased activity of TRIM25 protein (PMID 30528433)
- [sodium arsenite results in increased abundance of Arsenic] which results in decreased expression of TRIM37 mRNA (PMID 39836092)
- [[sodium arsenite results in increased abundance of Arsenic] co-treated with [manganese chloride results in increased abundance of Manganese]] results in decreased expression of TRIM41 mRNA (PMID 39836092)
- [sodium arsenite results in increased abundance of Arsenic] which results in decreased expression of TRIM41 mRNA (PMID 39836092)
- [sodium arsenite results in increased abundance of Arsenic] which results in increased expression of TRIM5 mRNA (PMID 39836092)
- [[sodium arsenite results in increased abundance of Arsenic] co-treated with [manganese chloride results in increased abundance of Manganese]] results in increased expression of TRIM56 mRNA (PMID 39836092)
- [[sodium arsenite results in increased abundance of Arsenic] co-treated with [manganese chloride results in increased abundance of Manganese]] results in decreased expression of TRIM6 mRNA (PMID 39836092)
- [sodium arsenite results in increased abundance of Arsenic] which results in decreased expression of TRIM6 mRNA (PMID 39836092)
- [sodium arsenite results in increased abundance of Arsenic] which results in decreased expression of TRIP11 mRNA (PMID 39836092)
- [[sodium arsenite results in increased abundance of Arsenic] co-treated with [manganese chloride results in increased abundance of Manganese]] results in decreased expression of TRIP12 mRNA (PMID 39836092)
- [sodium arsenite results in increased abundance of Arsenic] which results in decreased expression of TRIP12 mRNA (PMID 39836092)
- [sodium arsenite results in increased abundance of Arsenic] which results in increased expression of TRMO mRNA (PMID 39836092)
- [[sodium arsenite results in increased abundance of Arsenic] co-treated with [manganese chloride results in increased abundance of Manganese]] results in increased expression of TRMT1 mRNA (PMID 39836092)
- [[sodium arsenite results in increased abundance of Arsenic] co-treated with [manganese chloride results in increased abundance of Manganese]] results in increased expression of TRMT10A mRNA (PMID 39836092)
- [[sodium arsenite results in increased abundance of Arsenic] co-treated with [manganese chloride results in increased abundance of Manganese]] results in increased expression of TRMT10C mRNA (PMID 39836092)
